UDP-N-acetyl-D-mannosamine (2NAc3N) acid (cpd17094) in ModelSEED biochemistry

formula C17H27N4O17P2, charge 0

Formed in:
- UDP-N-acetyl-D-mannosamine-3-N <=> H+ + UDP-N-acetyl-D-mannosamine (2NAc3N) acid (rxn13911)
Consumed in:
- Acetyl-ACP + UDP-N-acetyl-D-mannosamine (2NAc3N) acid <=> ACP + UDP-N-acetyl-D-manosamine (2NAc3NAc) acid (rxn13913)
- UDP-N-acetyl-D-mannosamine (2NAc3N) acid <=> UDP-N-acetyl-D-mannosamine (2NAc(CH3C=NH)) acid (rxn13926)